Organism: Pseudomonas aeruginosa LESB58
EC: 1.17.7.3

## Reactions catalysed
a reduced flavodoxin +  2-C-Methyl-D-erythritol-2,4-cyclodiphosphate => Water + Hydrogen Ion + an oxidized flavodoxin + 1-hydroxy-2-methyl-2-(E)-butenyl 4-diphosphate

## Function
Converts 2C-methyl-D-erythritol 2,4-cyclodiphosphate (ME-2,4cPP) into 1-hydroxy-2-methyl-2-(E)-butenyl 4-diphosphate.

Enzyme or complex: 1-hydroxy-2-methyl-2-(E)-butenyl 4-diphosphate synthase (4-hydroxy-3-methylbut-2-en-1-yl diphosphate synthase (flavodoxin), ispG, UniProt B7UWI8)